bkdR
Bacillus subtilis 168, DBTBS 4.1

Genes
Genes Synonyms Direction Genome position Function COG ID
bkdR yqiR - 2504789..2506867 COG3829KT

Operon evidence: Northern blotting (2.1 kb transcript)
Reference: Nickel M, et al. (2004), Yoshida K, et al. (2003)
Comments: Nickel also found a 10.2 kb bkdR-ptb-bcd-buk-lpdV-bkdAA-bkdAB-bkdB readthrough transcript. Northern blotting experiments by Yoshida et al. show a 8.7 kb bkdR-ptb-bcd-buk-lpdV-bkdAA-bkdAB transcript.

Promoters

No Data

Terminator

No Data
